Category: PX-BAR domain containing
Organism: Homo sapiens
Source: HGNC, mainclass

Members (12):
1. SNX1, SNX18, SNX2, SNX30, SNX32, SNX33, SNX4, SNX5, SNX6, SNX7, SNX8, SNX9